a (22S)-22-hydroxy C29-steroid (cpd39703) in ModelSEED biochemistry

formula C29H52O, charge 0; SMILES CCC(C[C@H](O)C(C)C1CCC2C3CCC4CCCCC4(C)C3CCC21C)C(C)C; InChIKey TVGPNLFBDBNZSL-GPVPRDKBSA-N

Synonyms: a (22S)-22-hydroxy-C29-steroid

MetaCyc C29-22S-hydroxysteroid; ChEBI 188924

Formed in:
- O2 + a C29-steroid + reduced [NADPH--hemoprotein reductase] <=> H2O + H+ + a (22S)-22-hydroxy C29-steroid + oxidized [NADPH--hemoprotein reductase] (rxn56847)
- O2 + Reduced flavin + a C29-steroid <=> H2O + H+ + Flavin + a (22S)-22-hydroxy C29-steroid (rxn60573)